Signed pathway graph from Reactome. Organism: Homo sapiens.

Nectin:afadin complex is a complex of UniProt:P55196-2 MLLT4 subunit 1 1816 1-1816
Afadin:f-actin is a complex of UniProt:P55196-2 MLLT4 subunit 1 1816 1-1816
Cadherin:Catenin complex is a complex of CTNND1, CTNNA1, Beta-catenin/gamma catenin, Classic Cadherin
Cadherin trans-homodimer is a complex of Classic Cadherin, Ca2+
Nectin trans homodimer is a complex of Nectin cis-homodimer

Genes (2): CTNNA1, CTNND1

Pathway: Adherens junctions interactions